Pathway figure: Major UPR pathways within the ER and UPR activation controlled by AGR2-IRE1B signaling caused by misfolded MUC2 in goblet cells
Paper: Mucin 2 and unfolded protein response reshape the mucus barrier in inflammatory bowel disease (Review). Zhiwei Yuan, et al. Mol Med Rep. 2026 Jan;33(1). PMC12587108, F2
Candidate Homo sapiens genes, from OCR of the figure and alias matching: MUC2, AGR2, ATF6, XBP1, EIF2A, ATF4

Caption: Major UPR pathways within the ER and UPR activation controlled by AGR2-IRE1β signaling caused by misfolded MUC2 in goblet cells. BiP senses the presence of misfolded proteins and releases ATF6, IRE1 and PERK to enter their active states, resulting in transcriptional programs that decrease ER stress. Goblet cells possess a relatively effective UPR sensor, IRE1β, whose activity is repressed by AGR2, a cell-specific chaperone, through a mechanism analogous to the repression of IRE1α by BiP. CHOP, CCAAT/enhancer binding protein-homologous protein, a master regulator of ER stress-induced apoptosis plays a pro-apoptotic role in the stress response. ER-associated degradation pathway transports accumulated unfolded/misfolded proteins from the ER to the cytosol for degradation by the ubiquitin-proteasome system. RIDD degrades mRNAs localized to the ER membrane through IRE1 RNase activity, thereby reducing the influx of proteins into the ER lumen. UPR, unfolded protein response; ER, endoplasmic reticulum; AGR2, anterior gradient 2; IRE1β, ER transmembrane inositol-requiring enzyme 1β; ATF6, activating transcription factor 6; PERK, pancreatic ER kinase; RIDD, regulated IRE1-dependent decay
